Fospropofol Predicted Metabolism Pathway (SMP0174743, PW176421)

Organism: Homo sapiens
Category: Metabolic

Summary:
Metabolites of Fospropofol are predicted with biotransformer.

Proteins:
Cytochrome P450 3A4 (CYP3A4, P08684)

Compounds and other labels in the diagram:
Fospropofol; Liver

References:
PMID 35536252, PMID 11181494, PMID 3460094, PMID 3267210